Reaction: NADP(+) (MNXM5) + Acyl-CoA (MNXM729261) = trans-2-Enoyl-CoA (MNXM728530) + NADPH (MNXM738702)
Not balanced or not checked.
Compounds:
- NADP(+) (MNXM5; chebi:58349), C21H25N7O17P3, charge -3, SMILES NC(=O)C1=CC=C[N+]([C@@H]2O[C@H](COP(=O)([O-])OP(=O)([O-])OC[C@H]3O[C@@H](N4C=NC5=C4N=CN=C5N)[C@H](OP(=O)([O-])[O-])[C@@H]3O)[C@@H](O)[C@H]2O)=C1
- Acyl-CoA (MNXM729261; seedM:cpd11611), C22H31N7O17P3S*, charge -4, SMILES [*]C(=O)SCCNC(=O)CCNC(=O)[C@H](O)C(C)(C)COP(=O)([O-])OP(=O)([O-])OC[C@H]1O[C@@H](N2C=NC3=C(N)N=CN=C32)[C@H](O)[C@@H]1OP(=O)([O-])[O-]
- trans-2-Enoyl-CoA (MNXM728530; seedM:cpd11722), C24H33N7O17P3S*, charge -4, SMILES [*]/C=C/C(=O)SCCNC(=O)CCNC(=O)[C@H](O)C(C)(C)COP(=O)([O-])OP(=O)([O-])OC[C@H]1O[C@@H](N2C=NC3=C(N)N=CN=C32)[C@H](O)[C@@H]1OP(=O)([O-])[O-]
- NADPH (MNXM738702; chebi:57783), C21H26N7O17P3, charge -4, SMILES NC(=O)C1=CN([C@@H]2O[C@H](COP(=O)([O-])OP(=O)([O-])OC[C@H]3O[C@@H](N4C=NC5=C4N=CN=C5N)[C@H](OP(=O)([O-])[O-])[C@@H]3O)[C@@H](O)[C@H]2O)C=CC1

The same reaction in each source database:
- ModelSEED: NADP + Acyl-CoA = NADPH + H+ + trans-2-Enoyl-CoA

Names: acyl-CoA:NADP+ trans-2-oxidoreductase; R07162; trans-2-enoyl-CoA reductase (NADPH)
EC numbers: 1.3.1.38 (trans-2-enoyl-CoA reductase (NADPH))
Source identifiers: ModelSEED rxn07194
MetaNetX MNXR149774
